microRNA: hsa-miR-140-3p
Species: Mus musculus
Database: miRTarBase
Content: experimentally tested microRNA to target interactions; genes are those of the organism named

Weak evidence from HITS-CLIP聽, PMID 24038734 (4):
- Chrdl1 (chordin-like 1)
- Mobp (myelin-associated oligodendrocytic basic protein)
- Ptbp1 (polypyrimidine tract binding protein 1)
- Tgfbr3 (transforming growth factor, beta receptor III)
